Pathway figure: FoxC2 Enhances BMP7-Mediated Anabolism in Nucleus Pulposus Cells of the Intervertebral Disc
Paper: FoxC2 Enhances BMP7-Mediated Anabolism in Nucleus Pulposus Cells of the Intervertebral Disc. Zheng Wang, et al. PLoS One. 2016;11(1):e0147764. PMC4732619, Fig 7
Text mining of the figure suggests these Homo sapiens genes: SMAD4, SMAD5, SMAD1, FOXC2

Caption: BMP/Smad signaling pathway can upregulate FoxC2 expression in the NP cells. FoxC2 inhibits the production of noggin and enhances BMP7-mediated anabolism, what was a positive feedback for maintaining signal activation.
